# Clostebol
KEGG drug group DG01632

Class
  Hormonal agent
  DG01590  Androgen receptor agonist
  DG01605  Anabolic steroid

Members
  D07731  Clostebol (INN)
  D07732  Clostebol acetate (BAN)
